Nat10: innate immunity interactions
Curated in InnateDB. Organism: Mus musculus.

- Eed physically associates with Nat10 (physical association). coimmunoprecipitation, stem cell, embryo, PMID 24457600